# N-linked tetrasaccharide flippase
KEGG ortholog K29120
Symbol: agl29
